SFTPD (Homo sapiens): relations recorded in Comparative Toxicogenomics Database
Pathway Commons computed the links between genes from records about chemicals. Many just mean that two genes share a chemical or a treatment in the cited papers.

SFTPD is affected by 2,2',4,4'-Tetrabromodiphenyl ether [PMID 31675489]; 2,4,6-tribromophenol [PMID 31675489]; 2,4-dibromophenyl 2,4,6-tribromophenyl ether [PMID 31675489]; 3,3',5,5'-tetrabromobisphenol A [PMID 31675489]; CGP 52608 [PMID 28238834]; Didecyldimethylammonium [PMID 32763356]; Glucose [PMID 32942007]; O-methyleugenol [PMID 32234424]; Resveratrol [PMID 23557933]; acetylsalicylic acid [PMID 15456535]; aflatoxin B1 [PMID 27153756]; all-trans-retinoic acid [PMID 31600526]; beryllium sulfate [PMID 16314022]; bisphenol A [PMID 31675489]; decabromodiphenyl ether [PMID 31675489]; methylmercury chloride [PMID 29581082]; methylmercury compound [PMID 20153410]; paracetamol [PMID 29067470]; paraquat [PMID 17503247, 17616020]; silicon dioxide [PMID 25895662]; sodium arsenite [PMID 28229933]; triclosan [PMID 30510588].
SFTPD is in a complex with RORA.